Streptomycin biosynthesis (pathway)

ModelSEED model template for microbial. Each reaction is followed by the functional roles that bring it into a model.

ATP + D-Glucose <=> ADP + H+ + D-glucose-6-phosphate (rxn00216; conditional)
  requires: Glucokinase (EC 2.7.1.2) OR Hexokinase (EC 2.7.1.1)
H+ + Glucose-1-phosphate + TTP <=> PPi + dTDPglucose (rxn01675; conditional)
  requires: Glucose-1-phosphate thymidylyltransferase (EC 2.7.7.24)
dTDPglucose => H2O + dTDP-4-oxo-6-deoxy-D-glucose (rxn01997; conditional)
  requires: dTDP-glucose 4,6-dehydratase (EC 4.2.1.46)
dTDP-4-oxo-6-deoxy-D-glucose <=> dTDP-4-oxo-L-rhamnose (rxn02000; conditional)
  requires: dTDP-4-dehydrorhamnose 3,5-epimerase (EC 5.1.3.13)
NADP + dTDP-rhamnose <=> NADPH + H+ + dTDP-4-oxo-L-rhamnose (rxn02003; conditional)
  requires: dTDP-4-dehydrorhamnose reductase (EC 1.1.1.133)
L-Glutamine + 2-Inosose <=> 2-Oxoglutaramate + scyllo-Inosamine (rxn02006; conditional)
ATP + scyllo-Inosamine <=> ADP + H+ + 1-Amino-1-deoxy-scyllo-inositol 4-phosphate (rxn02426; conditional)
L-Arginine + 1-Amino-1-deoxy-scyllo-inositol 4-phosphate <=> Ornithine + N-Amidino-scyllo-inosamine 4-phosphate (rxn02488; conditional)
H2O + N-Amidino-scyllo-inosamine 4-phosphate <=> Phosphate + 1-Guanidino-1-deoxy-scyllo-inositol (rxn02499; conditional)
1-Guanidino-1-deoxy-scyllo-inositol => 2 H+ + 1D-1-Guanidino-1-deoxy-3-dehydro-scyllo-inositol (rxn15817; gapfilling)
Pyruvate + 1D-1-Guanidino-3-amino-1,3-dideoxy-scyllo-inositol <=> L-Alanine + 1D-1-Guanidino-1-deoxy-3-dehydro-scyllo-inositol (rxn02502; conditional)
dTDP-rhamnose <=> dTDP-L-dihydrostreptose (rxn03805; gapfilling)
Streptidine 6-phosphate + dTDP-L-dihydrostreptose <=> H+ + dTDP + O-1,4-alpha-L-Dihydrostreptosyl-streptidine 6-phosphate (rxn02947; conditional)
O-1,4-alpha-L-Dihydrostreptosyl-streptidine 6-phosphate + NDP-N-methyl-L-glucosamine <=> NDP + Dihydrostreptomycin 6-phosphate (rxn04233; gapfilling)
NADH + H+ + Streptomycin 6-phosphate <=> NAD + Dihydrostreptomycin 6-phosphate (rxn03804; gapfilling)
Glucose-1-phosphate <=> beta-D-Glucose 6-phosphate (rxn12204; gapfilling)
ATP + 1D-1-Guanidino-3-amino-1,3-dideoxy-scyllo-inositol <=> ADP + N1-Amidinostreptamine 6-phosphate (rxn14189; conditional)
L-Arginine + N1-Amidinostreptamine 6-phosphate <=> Ornithine + H+ + Streptidine 6-phosphate (rxn03836; gapfilling)
ATP + Streptomycin <=> ADP + H+ + Streptomycin 6-phosphate (rxn01593; conditional)
H2O + Streptomycin 6-phosphate <=> Phosphate + Streptomycin (rxn01596; conditional)